MNXR148172: Acetyl-CoA:1-alkyl-sn-glycero-3-phosphate 2-O-acetyltransferase

Reaction: acetyl-CoA + 1-Alkyl-sn-glycero-3-phosphate = CoA + 2-Acetyl-1-alkyl-sn-glycero-3-phosphate
Not balanced or not checked.
Compounds:
- acetyl-CoA (MNXM1104266; chebi:57288), C23H34N7O17P3S, charge -4, SMILES CC(=O)SCCNC(=O)CCNC(=O)[C@H](O)C(C)(C)COP(=O)([O-])OP(=O)([O-])OC[C@H]1O[C@@H](N2C=NC3=C2N=CN=C3N)[C@H](O)[C@@H]1OP(=O)([O-])[O-]
- 1-Alkyl-sn-glycero-3-phosphate (MNXM730106; seedM:cpd12438), C3H6O6P*, charge -2, SMILES [*]OC[C@@H](O)COP(=O)([O-])[O-]
- CoA (MNXM727276; chebi:57287), C21H32N7O16P3S, charge -4, SMILES CC(C)(COP(=O)([O-])OP(=O)([O-])OC[C@H]1O[C@@H](N2C=NC3=C2N=CN=C3N)[C@H](O)[C@@H]1OP(=O)([O-])[O-])[C@@H](O)C(=O)NCCC(=O)NCCS
- 2-Acetyl-1-alkyl-sn-glycero-3-phosphate (MNXM733112; seedM:cpd11835), C5H8O7P*, charge -2, SMILES [*]OC[C@H](COP(=O)([O-])[O-])OC(C)=O
EC numbers: 2.3.1.105 (alkylglycerophosphate 2-O-acetyltransferase)

The same reaction in each source database:
- ModelSEED rxn06386 (Acetyl-CoA:1-alkyl-sn-glycero-3-phosphate 2-O-acetyltransferase; R03455): Acetyl-CoA + 1-Alkyl-sn-glycero-3-phosphate = CoA + 2-Acetyl-1-alkyl-sn-glycero-3-phosphate
